Pathway: N(7)-methylguanine-tRNA biosynthesis
Organism: Streptococcus agalactiae serotype III (strain NEM316)

Class: tRNA modification

Member: tRNA (guanine-N(7)-)-methyltransferase, gene trmB (gbs0412), UniProt P67502, EC 2.1.1.33
  guanosine(46) in tRNA + S-adenosyl-L-methionine = N(7)-methylguanosine(46) in tRNA + S-adenosyl-L-homocysteine [RHEA:42708]
  Evidence for the pathway: by sequence model
